S1P receptor signaling
Sphingosine-1-Phosphate-Specific G Protein-Coupled Receptors as Novel Therapeutic Targets for Atherosclerosis. Yasuo Okamoto, et al. Pharmaceuticals (Basel). 2011 Jan;4(1):117-137. PMC4052545, Figure 1

S1P receptor signaling. S1P1 couples exclusively to Gi, whereas S1P2 and S1P3 couple to multiple G proteins. The G proteins preferred by S1P2 and S1P3 are G12/13 and Gq, respectively. Gi couples to stimulation of phosphoinositide 3-kinase (PI3K)-Akt/Rac pathway and Ras-mitogen activated protein kinase pathway, G12/13 couples to activation of Rho pathway, mediating Rac inhibition, NF-κB activation and PTEN stimulation. Gq mediates stimulation of phospholipase C (PLCβ) pathway. Nitric oxide synthase (eNOS) in ECs is fully activated by Gi- and Akt-mediated phosphorylation of eNOS in concert with a Gq-mediated, Ca2+/calmodulin-dependent activation. The straight and dotted lines show the stimulatory and inhibitory regulations, respectively.
